Pathway: phosphatidylinositol metabolism
Organism: Mycobacterium tuberculosis (strain ATCC 25177 / H37Ra)

Class: Phospholipid metabolism

Member: GDP-mannose-dependent alpha-(1-6)-phosphatidylinositol dimannoside mannosyltransferase, gene pimC (MRA_1768.2), UniProt A5U3B9, EC 2.4.1.-
  Function: Catalyzes the addition of a mannose residue from GDP-D-mannose to the position 6 of the alpha-1,6-linked mannose residue of the triacyl phosphatidylinositol dimannoside (Ac3PIM2) to generate triacyl phosphatidylinositol trimannoside (Ac3PIM3).
